# Rex regulon

Organism: Clostridium kluyveri DSM 555
Source: RegPrecise 3
Regulator type: Transcription factor
Regulation mode: repressor
Size: 7 genes in 2 operons
Method: comparative genomics reconstruction; positions are relative to the first gene's start codon

Regulated operons:
- crt-bcd-etfB-etfA-hbd. Site: TTGTGATATTATTAACAA at -64 (score 5.1). Genes: crt (CKL_0454): 3-hydroxybutyryl-CoA dehydratase (EC 4.2.1.55); bcd (CKL_0455): Butyryl-CoA dehydrogenase (EC 1.3.99.2); etfB (CKL_0456): Electron transfer flavoprotein, beta subunit; etfA (CKL_0457): Electron transfer flavoprotein, alpha subunit; hbd (CKL_0458): 3-hydroxybutyryl-CoA dehydrogenase (EC 1.1.1.157).
- nadO-PF07690. Sites: TTGTTTTAATTTTATCAT at -75 (score 4.7); TTGTCAAAAAATTATCAA at -46 (score 5.4). Genes: nadO (CKL_0591): NADH oxidase; PF07690 (CKL_0592): Predicted transporter protein.

Biological process: Energy metabolism
Effector: NADH
Regulator family: Rex
Regulator locus tag: CKL_0453
Regulog: Rex - Clostridia-1
